# Gypsum (JP18)
KEGG drug D01728

[Properties]
  Component: Calcium sulfate, Silicon dioxide, Magnesium oxide, Ferric oxide, Alumina

[Efficacy]
  Anti-inflammatory, Antipyretic, Sedative, Pharmaceutic aid (tablet and capsule diluent)

[Classification]
  Therapeutic category of drugs in Japan > 5  Crude drugs and Chinese medicine formulations > 51  Crude drugs > 510  Crude drugs > 5100  Crude drugs
  Risk category of Japanese OTC drugs > Second-class OTC drugs > Crude drugs > Gypsum
  Risk category of Japanese OTC drugs > Third-class OTC drugs > Crude drugs > Gypsum
  Traditional Chinese Medicine in Japan > Crude drugs > Drugs for clearing heat > Drugs for clearing heat
  Crude drugs > Others > Minerals
  Drugs listed in the Japanese Pharmacopoeia > Crude drugs

[Comment]
  Natural calcium sulfate
  Major component: Calcium sulfate
  Therapeutic category: 5100
  Product: D01728<JP>

[Cross-references]
  PubChem: 7848791
